Ortholog: Rap1 GTPase-GDP dissociation stimulator 1
KEGG ortholog K27817
Symbol: RAP1GDS1

Genes in model organisms
Homo sapiens (human): RAP1GDS1
Mus musculus (house mouse): Rap1gds1
Drosophila melanogaster (fruit fly): vimar
Rattus norvegicus (rat): Rap1gds1
